Organism: Homo sapiens
EC: 3.5.1.92

Reactions catalysed
Pantetheine + Water => Pantothenic acid + Cysteamine

Function
Amidohydrolase that hydrolyzes specifically one of the carboamide linkages in D-pantetheine thus recycling pantothenic acid (vitamin B5) and releasing cysteamine.

Enzyme or complex: Pantetheinase (VNN1, UniProt O95497)